isovitexin
Mus musculus, Comparative Toxicogenomics Database, MeSH C049772

Interactions in context:
- isovitexin inhibits the reaction [Dextran Sulfate results in increased expression of IL1B protein] (PMID 37263555)
- isovitexin inhibits the reaction [Dextran Sulfate results in increased activity of MPO protein] (PMID 37263555)
- isovitexin inhibits the reaction [Dextran Sulfate results in increased expression of TNF protein] (PMID 37263555)
